Pathway: thiamine diphosphate biosynthesis
Organism: Thermotoga neapolitana (strain ATCC 49049 / DSM 4359 / NBRC 107923 / NS-E)

Class: Cofactor biosynthesis

Member: Phosphomethylpyrimidine synthase, gene thiC (CTN_1790), UniProt B9KAI3, EC 4.1.99.17
  5-amino-1-(5-phospho-beta-D-ribosyl)imidazole + S-adenosyl-L-methionine = 4-amino-2-methyl-5-(phosphooxymethyl)pyrimidine + CO + 5'-deoxyadenosine + formate + L-methionine + 3 H(+) [RHEA:24840]
  Cofactors: [4Fe-4S] cluster
  Evidence for the pathway: by sequence model
